Organism: Homo sapiens
Type: enzyme
Location: Membrane; Multi-pass membrane protein
General function: Involved in folic acid binding
Specific function: High-affinity transporter for the intake of thiamine.
Domains: Folate_carrier (PF01770)

## Pathways
Thiamine Metabolism (SMP00076); Vitamin digestion and absorption (map04977)

## Associated metabolites
Thiamine; Folic acid

## Gene Ontology
Biological process: thiamine-containing compound metabolic process; thiamine transport; thiamine transmembrane transport
Cellular component: plasma membrane; integral to membrane
Component: cell part; membrane
Function: folic acid binding; transmembrane transporter activity; active transmembrane transporter activity; secondary active transmembrane transporter activity; reduced folate carrier activity; binding; carboxylic acid binding; amino acid binding; transporter activity
Molecular function: folic acid binding; reduced folate carrier activity; folic acid transporter activity; thiamine uptake transmembrane transporter activity
Process: establishment of localization; transport

## References
PMID 14702039, PMID 15489334, PMID 16710414, PMID 19413330, PMID 10542220, PMID 10391221, PMID 10391222, PMID 10391223, PMID 10874303

Protein: Thiamine transporter 1 (gene SLC19A2, UniProt O60779, HMDBP02627, locus 1q23.3); also called Solute carrier family 19 member 2, TC1, ThTr-1, ThTr1, Thiamine carrier 1